Angiogenesis in hepatocellular carcinoma: mechanisms and anti-angiogenic therapies
Angiogenesis in hepatocellular carcinoma: mechanisms and anti-angiogenic therapies. Changyu Yao, et al. Cancer Biol Med. 2023 Jan 15;20(1):25-43. PMC9843448, F1

Mechanisms of pro-angiogenic factors inducing angiogenesis and new potential targets inhibiting angiogenesis in HCC. Pro-angiogenic factors secreted by HCC cells, including VEGFA, Ang2, FGF2, PDGFA, CXCL12, and TGF-β, bind the receptors expressed on ECs and promote angiogenesis in HCC. Hypoxia promotes expression of VEGFA, FGF2, and PDGFA in HCC cells. Leptin also promotes VEGFA expression by binding Ob-R in HCC cells. VEGFA binds VEGFR2 and subsequently activates the PI3K/AKT and RAF/MAPK pathways, thereby promoting angiogenesis. By interacting with FGFR1, FGF2 promotes angiogenesis in HCC by activating the RAF/MAPK pathway. PDGFA activates MEK/ERK signaling via PDGFR, thus promoting angiogenesis. TGF-β binds CD105 and activates the ALK/SMAD1/5 pathway, which promotes angiogenesis. COX2 and VEGFA induced Ang2 promotes angiogenesis by binding the Tie2 receptor. SOX4 induced CXCL12 promotes angiogenesis by binding the CXCR4 receptor. Nvp-bep800 inhibits HSP90β in ECs and subsequently attenuates angiogenesis in HCC. AMD3100 inhibits CXCR4 on ECs, thus attenuating angiogenesis in HCC. TRC105 inhibits CD105 on ECs and consequently attenuates angiogenesis in HCC.

Automatic matches of the figure's words to Homo sapiens gene names (unchecked): STAT3, NDUFA13, VEGFA, MT-CO2, NUPR1, SOX4, FGF2, PDGFA, CXCL12, FGFR1, CXCR4, SMAD5, SMAD1
